Organism: Methanospirillum hungatei JF-1 (strain ATCC 27890 / DSM 864 / NBRC 100397 / JF-1)

Member: tRNA-guanine(15) transglycosylase, gene tgtA (Mhun_1120), UniProt Q2FUA5, EC 2.4.2.48
  guanosine(15) in tRNA + 7-cyano-7-carbaguanine = 7-cyano-7-carbaguanosine(15) in tRNA + guanine [RHEA:43164]
  Cofactors: Zn(2+)
  Evidence for the pathway: by sequence model

Pathway: archaeosine-tRNA biosynthesis (trna modification) in Methanospirillum hungatei JF-1 (strain ATCC 27890 / DSM 864 / NBRC 100397 / JF-1).
